Regulog: T-box(Ser) - Chloroflexia
Species: Chloroflexia
Database: RegPrecise 3
Biological process: Amino acid metabolism
Effector: Ser-tRNA
Regulator family: RF00230
Regulator type: RNA regulatory element
Genomes: Herpetosiphon aurantiacus ATCC 23779 (4 genes); Roseiflexus castenholzii DSM 13941 (3 genes)

Regulated gene orthologs, most conserved first:
- serS (Seryl-tRNA synthetase (EC 6.1.1.11)): 2 of 2 genomes (Haur_4342, Rcas_1494)
- Cagg_1428 (NUDIX hydrolase): 1 of 2 genomes (Rcas_1496)
- mutT (Mutator mutT protein (7,8-dihydro-8-oxoguanine-triphosphatase) (EC 3.6.1.-)): 1 of 2 genomes (Rcas_1495)
